Reaction: H(+) + (4S,5S)-4,5-dihydroxy-2,6-dioxohexanoate + NADPH = 2-dehydro-3-deoxy-D-gluconate + NADP(+)
Mass and charge balanced.
Compounds:
- H(+) (MNXM1; mnx:PROTON), H, charge 1, SMILES [H+]
- (4S,5S)-4,5-dihydroxy-2,6-dioxohexanoate (MNXM2750; chebi:57442), C6H7O6, charge -1, SMILES O=C[C@@H](O)[C@@H](O)CC(=O)C(=O)[O-]
- NADPH (MNXM738702; chebi:57783), C21H26N7O17P3, charge -4, SMILES NC(=O)C1=CN([C@@H]2O[C@H](COP(=O)([O-])OP(=O)([O-])OC[C@H]3O[C@@H](N4C=NC5=C4N=CN=C5N)[C@H](OP(=O)([O-])[O-])[C@@H]3O)[C@@H](O)[C@H]2O)C=CC1
- 2-dehydro-3-deoxy-D-gluconate (MNXM440; chebi:57990), C6H9O6, charge -1, SMILES O=C([O-])C(=O)C[C@H](O)[C@H](O)CO
- NADP(+) (MNXM5; chebi:58349), C21H25N7O17P3, charge -3, SMILES NC(=O)C1=CC=C[N+]([C@@H]2O[C@H](COP(=O)([O-])OP(=O)([O-])OC[C@H]3O[C@@H](N4C=NC5=C4N=CN=C5N)[C@H](OP(=O)([O-])[O-])[C@@H]3O)[C@@H](O)[C@H]2O)=C1

The same reaction in each source database:
- KEGG: 2-Dehydro-3-deoxy-D-gluconate + NADP+ <=> (4S,5S)-4,5-Dihydroxy-2,6-dioxohexanoate + NADPH + H+
- MetaCyc: 2-dehydro-3-deoxy-D-gluconate + NADP+ <= (4S,5S)-4,5-dihydroxy-2,6-dioxohexanoate + NADPH + H+
- Rhea: 2-dehydro-3-deoxy-D-gluconate + NADP(+) = (4S,5S)-4,5-dihydroxy-2,6-dioxohexanoate + NADPH + H(+)
- ModelSEED: NADP + 2-keto-3-deoxygluconate = NADPH + H+ + (4S,5S)-4,5-Dihydroxy-2,6-dioxohexanoate

Names: 2-dehydro-3-deoxy-D-gluconate:NADP+ 6-oxidoreductase; 2-Dehydro-3-deoxy-D-gluconate:NADP+ 6-oxidoreductase; 2-dehydro-3-deoxy-D-gluconate 6-dehydrogenase; 2-keto-3-deoxy-D-gluconate dehydrogenase; 2-keto-3-deoxygluconate dehydrogenase; R01543
EC numbers: 1.1.1.126 (2-dehydro-3-deoxy-D-gluconate 6-dehydrogenase)
Source identifiers: KEGG R01543, MetaCyc RXN-13040, Rhea 15109, ModelSEED rxn01125
MetaNetX MNXR139052
